Text mining of the figure suggests these Homo sapiens genes: EPHA5, PI3, CDC42

Caption: Cell-cell contact activates ephrinA5-EphA5 receptor signaling during early development, prior to the onset of electrical activity. EphA5 receptor signaling induces the formation of synapses and spines with electrically active NMDA receptors. EphA5 may also activate cdc42 through an as-yet-unidentified GEF (not shown). See text for a presentation of the full pathway.
Paper: Ephrin-A5 and EphA5 Interaction Induces Synaptogenesis during Early Hippocampal Development. Yukio Akaneya, et al. PLoS One. 2010;5(8):e12486. PMC2930854, F10
Pathway figure: Ephrin-A5 and EphA5 Interaction Induces Synaptogenesis during Early Hippocampal Development
